Beta-D-Glucosyloxy-FAs (cpd37107) in ModelSEED biochemistry

Synonyms: a beta-D-glucosyloxyfatty acid

MetaCyc Beta-D-Glucosyloxy-FAs

Formed in:
- UDP-glucose + Hydroxy-fatty-acids <=> UDP + H+ + Beta-D-Glucosyloxy-FAs (rxn43507)
Consumed in:
- UDP-glucose + Beta-D-Glucosyloxy-FAs <=> UDP + H+ + Sophorosyloxy-Fatty-Acids (rxn47809)